# plekha8, pleckstrin homology domain containing, family A (phosphoinositide binding specific) member 8 (Danio rerio)

Lipid-related gene in the LIPID MAPS Proteome Database (LMP011897). Gene ID 492502. UniProt Q5U3N0.

Synonyms: wu:fc68b04; zgc:101886
Alternate names: pleckstrin homology domain-containing family A member 8; fc68b04; PH domain-containing family A member 8
Function: Cargo transport protein that is required for apical transport from the trans-Golgi network (TGN) to the plasma membrane. {ECO:0000250}.
Similarity: Contains 1 PH domain. {ECO:0000255 PROSITE- ProRule:PRU00145}.
Subcellular Location: Cytoplasm {ECO:0000250}. Golgi apparatus, trans-Golgi network membrane {ECO:0000250}. Membrane {ECO:0000250}; Peripheral membrane protein {ECO:0000250}. Note=Mainly localized to the trans-Golgi network (TGN) but also found at the rims of Golgi cisternae. {ECO:0000250}.
GO function: glycolipid binding (IEA); glycolipid transporter activity (IEA)
GO process: protein transport (IEA)
GO component: Golgi apparatus (IEA); membrane (IEA)
Domains: Glycolipid transfer protein domain; Pleckstrin homology domain; Pleckstrin homology-like domain